Automatic matches of the figure's words to Homo sapiens gene names (unchecked): SP1, KIF18A, TEAD1, TUBA1B

Caption: The binding motif of transcription factors, TEAD1, p53 and Sp1 found in the promoter regions of TP53, TEAD1, KIF18A and TUBA1B genes. The promoter region of p53 has three different binding motifs for TEAD1 (CATTCCA), p53 (ACTTGC) and Sp1 (GGGCGG). The binding motif sequences, TEAD1 (CATTCCT), p53 (GCTAGC) and Sp1 (GGGCGG) are found on the promoter region of TEAD1. The promoter region of KIF18A has two binding motifs, TEAD1 (CATGCA) and p53 (ACATGC). TUBA1B has TEAD1 (CATTCCC) and p53 (ACTAGT) binding motifs on its promoter region.
Paper: A novel HDAC11 inhibitor potentiates the tumoricidal effects of cordycepin against malignant peripheral nerve sheath tumor through the Hippo signaling pathway. Po-Yuan Huang, et al. Am J Cancer Res. 2022;12(2):873-892. PMC8899988, F8
Pathway figure: Novel HDAC11 inhibitor potentiates the tumoricidal effects of cordycepin against malignant peripheral nerve sheath tumor through the Hippo signaling pathway
